MNXR199085: N-methyl carbamate ester hydrolase

Reaction: CO2 + methylamine + Alcohol = N-Methyl carbamate ester + H2O
Not balanced or not checked.
Compounds:
- CO2 (MNXM13; chebi:16526), CO2, charge 0, SMILES O=C=O
- methylamine (MNXM255; chebi:59338), CH6N, charge 1, SMILES [H]C([H])([H])[N+]([H])([H])[H]
- Alcohol (MNXM730842; keggC:C00069), H4O*, charge 0, SMILES [H]O[*]([H])([H])[H]
- N-Methyl carbamate ester (MNXM1562504; keggC:C22461), C2H4NO2*, charge 0, SMILES [*]OC(=O)NC
- H2O (WATER; mnx:WATER), H2O, charge 0, SMILES [H]O[H]
EC numbers: 3.5.1.137 (N-methylcarbamate hydrolase)

The same reaction in each source database:
- KEGG R12942 (N-methyl carbamate ester hydrolase): N-Methyl carbamate ester + H2O <=> Alcohol + Methylamine + CO2
